Organism: Rattus norvegicus

Ligands in cell-cell communication lists:
Npy (Pro-neuropeptide Y): listed by ConnectomeDB2025; inferred from the human pair; PMID 15966750, 7559383, 7592910, 8632753
Ppy (Pancreatic polypeptide prohormone): listed by ConnectomeDB2025; inferred from the human pair; PMID 15966750
Pyy (Peptide YY): listed by ConnectomeDB2025; PMID 11408607, 7592910, 8632753

Receptor: Npy2r